Compound: Nicotianamine
KEGG compound C05324

[Properties]
Formula: C12H21N3O6
Exact mass: 303.1430
Mol weight: 303.31

[Reactions]
3 S-Adenosyl-L-methionine <=> 3 5'-Methylthioadenosine + Nicotianamine (R00075, EC 2.5.1.43)
Nicotianamine + 2-Oxoglutarate <=> 3''-Deamino-3''-oxonicotianamine + L-Glutamate (R07277, EC 2.6.1.80)

[Pathways]
Cysteine and methionine metabolism (map00270)
Biosynthesis of various plant secondary metabolites (map00999)
Metabolic pathways (map01100)
Biosynthesis of secondary metabolites (map01110)

[Modules]
Mugineic acid biosynthesis, methionine => 3-epihydroxymugineic acid (M00953)

[Cross-references]
CAS: 34441-14-0
PubChem: 7705
ChEBI: 17721
KNApSAcK: C00016287
NIKKAJI: J18.352K
